PNMT (Homo sapiens): relations recorded in PathBank
Pathway Commons derived these pairs by rule from the database's reactions. Any PMIDs belong to those reactions, and may not test the pair.

PNMT catalyses a step that follows the step catalysed by GAMT [PMID 2001229]; GNMT; MAT2A [PMID 3372503, 9175157, 10514445, 10644686, 11900856, 12163696 and 1 more]; MAT2B [PMID 3372503, 9175157, 10514445, 10644686, 11900856, 12163696 and 1 more].
PNMT catalyses a step that precedes the step catalysed by AHCY [PMID 2596825, 3372503, 9586999, 11900856, 12590576, 13863458 and 2 more]; GAMT [PMID 2001229]; GNMT.